Organism: Saccharomyces cerevisiae S288C
Source: CYC2008 curated catalogue

Subunits:
1. RNH201
2. RNH202
3. RNH203

Method: Affinity Capture-MS
References: PMID 14734815

Complex: ribonuclease H2 complex